Methylglyoxal degradation in Aeromonas hydrophila subsp. hydrophila (strain ATCC 7966 / DSM 30187 / BCRC 13018 / CCUG 14551 / JCM 1027 / KCTC 2358 / NCIMB 9240 / NCTC 8049)

Class: Secondary metabolite metabolism

Sub-pathway: (R)-lactate from methylglyoxal
Step 2 of 2: Hydroxyacylglutathione hydrolase, gene gloB (AHA_1567), UniProt A0KIK2, EC 3.1.2.6
  an S-(2-hydroxyacyl)glutathione + H2O = a 2-hydroxy carboxylate + glutathione + H(+) [RHEA:21864]
  Cofactors: Zn(2+)
  Function: Thiolesterase that catalyzes the hydrolysis of S-D-lactoyl-glutathione to form glutathione and D-lactic acid.
  Evidence for the pathway: by sequence model
